Target: ADCY8
Organism: Homo sapiens
Identifier: P40145
Protein name: Adenylate cyclase type 8

Regulation collected from pathway and interaction resources:
- CALM3 (Calmodulin-3) activates ADCY8 [CellTalkDB, Fantom5, HINT, Wang, iTALK; PMID 24071896, 10075700, 16258073]
- GNAS (Neuroendocrine secretory protein 55) activates ADCY8 [ACSN, CellTalkDB, EMBRACE, Fantom5, KEGG-MEDICUS, STRING, Wang, iTALK; PMID 21406690, 9228084, 32196115]
- GNAS (Protein ALEX) activates ADCY8 [ACSN, CellTalkDB, EMBRACE, Fantom5, KEGG-MEDICUS, STRING, Wang, iTALK; PMID 21406690, 9228084, 32196115]
- GNAS (Guanine nucleotide-binding protein G(s) subunit alpha isoforms short) activates ADCY8 [ACSN, CellTalkDB, EMBRACE, Fantom5, KEGG-MEDICUS, STRING, Wang, iTALK; PMID 21406690, 9228084, 32196115]
- GNAS (Guanine nucleotide-binding protein G(s) subunit alpha isoforms XLas) activates ADCY8 [ACSN, CellTalkDB, EMBRACE, Fantom5, KEGG-MEDICUS, STRING, Wang, iTALK; PMID 21406690, 9228084, 32196115]
- CALM1 (Calmodulin-1) activates ADCY8 [CellTalkDB, Fantom5, HPRD, Wang, iTALK; PMID 10075700, 16258073]
- CALM2 (Calmodulin-2) activates ADCY8 [CellTalkDB, Fantom5, Wang, iTALK; PMID 24071896]
- GNAI2 (Guanine nucleotide-binding protein G(i) subunit alpha-2) inhibits ADCY8 [CellTalkDB, EMBRACE, Fantom5, KEGG-MEDICUS, STRING, Wang, iTALK; PMID 32196115]
- Signalling regulators without a cited paper, each activates ADCY8: CALML3, CALML5, CALML6, EDN1, EDNRA, GNAL, PRKCE [Wang]
- Signalling regulators without a cited paper, each inhibits ADCY8: GNAI1, GNAI3, GNAO1 [KEGG-MEDICUS, Wang]; GNAZ [Wang]
- AR (Androgen receptor) regulates transcription of ADCY8 [HTRIdb; PMID 20610535]

Intercellular roles and location: intracellular, plasma membrane, receptor, transmembrane